Stx11 (MGI:MGI:1921982)
Organism: Mus musculus
Type: Gene Ontology causal activity model

Annotated activities:
- Stx11 acts causally upstream of or within T cell mediated cytotoxicity [mutant phenotype: PMID 23042080]
- Stx11 acts causally upstream of or within neutrophil degranulation [mutant phenotype: PMID 23042080]
- Stx11 acts causally upstream of or within natural killer cell mediated cytotoxicity [mutant phenotype: PMID 23042080]
- Stx11 acts causally upstream of or within natural killer cell degranulation (occurs in natural killer cell) [mutant phenotype: PMID 23042080]
- Stx11 acts causally upstream of or within cytotoxic T cell degranulation (occurs in cytotoxic T cell) [mutant phenotype: PMID 23190531]
- Stx11 acts causally upstream of or within cellular response to type II interferon [direct assay: PMID 19144319]
Other statements:
- Stx11 (located in phagocytic vesicle) [direct assay: PMID 19144319]